N-glycan trimming in the ER and Calnexin/Calreticulin cycle

Organism: Homo sapiens
Source: Reactome R-HSA-532668; GO: protein folding (GO:0006457)

Parent pathway: Asparagine N-linked glycosylation
Sub-pathways:
- Calnexin/calreticulin cycle

After being synthesized in the ER membrane the 14-sugars lipid-linked oligosaccharide is co-translationally transferred to an unfolded protein, as described in the previous steps. After this point the N-glycan is progressively trimmed of the three glucoses and some of the mannoses before the protein is transported to the cis-Golgi. The role of these trimming reactions is that the N-glycan attached to an unfolded glycoprotein in the ER assume the role of 'tags' that direct the interactions of the glycoprotein with different elements that mediate its folding. The removal of the two outer glucoses leads to an N-glycan with only one glucose, which is a signal for the binding of either one of two chaperone proteins, calnexin (CNX) and calreticulin (CRT). These chaperones provide an environment where the protein can fold more easily. The interaction with these proteins is not transient and is terminated by the trimming of the last remaining glucose, after which the glycoprotein is released from CNX or CRT and directed to the ER Quality Control compartment (ERQC) if it still has folding defects, or transported to the Golgi if the folding is correct. The involvement of N-glycans in the folding quality control of proteins in the ER explains why this form of glycosylation is so important, and why defects in the enzymes involved in these reactions are frequently associated with congenital diseases. However, there are many unknown points in this process, as it is known that even proteins without N-glycosylation sites can be folded properly (Caramelo JJ and Parodi AJ, 2008).
Evidence (PubMed): 18303019

Steps, following the curated links (steps without a link are placed after those that make their inputs):

Step 1. Trimming of the first glucose by by mannosyl-oligosaccharide glucosidase
After the glycosylated precursor is attached to the protein, the outer alpha-1,2-linked glucose is removed by by mannosyl-oligosaccharide glucosidase (MOGS, GCS1 in yeast). This is a mandatory step for the protein folding control and glycan extension, and defects in MOGS are associated with congenital disorder of glycosylation type IIb (CDGIIb) (De Praeter et al. 2000, Völker et al. 2002).
Equation: unfolded protein:(Glc)3 (GlcNAc)2 (Man)9 (Asn)1 -> Glc + unfolded protein:(Glc)2 (GlcNAc)2 (Man)9 (Asn)1
Compartment: endoplasmic reticulum lumen
Catalysed by: MOGS [endoplasmic reticulum membrane], Glc3Man9GlcNAc2 oligosaccharide glucosidase activity (EC 3.2.1.106)
Where:
  unfolded protein:(Glc)3 (GlcNAc)2 (Man)9 (Asn)1 = complex of unfolded protein, (Glc)3 (GlcNAc)2 (Man)9 (Asn)1
  (Glc)3 (GlcNAc)2 (Man)9 (Asn)1 = N-{alpha-Glc-(1->2)-alpha-Glc-(1->3)-alpha-Glc-(1->3)-alpha-Man-(1->2)-alpha-Man-(1->2)-alpha-Man-(1->3)-[alpha-Man-(1->2)-alpha-Man-(1->3)-[alpha-Man-(1->2)-alpha-Man-(1->6)]-alpha-Man-(1->6)]-beta-Man-(1->4)-beta-GlcNAc-(1->4)-beta-GlcNAc} group
  Glc = D-glucopyranose
  unfolded protein:(Glc)2 (GlcNAc)2 (Man)9 (Asn)1 = complex of (Glc)2 (GlcNAc)2 (Man)9 (Asn)1, unfolded protein
  (Glc)2 (GlcNAc)2 (Man)9 (Asn)1 = N-{alpha-Glc-(1->3)-alpha-Glc-(1->3)-alpha-Man-(1->2)-alpha-Man-(1->2)-alpha-Man-(1->3)-[alpha-Man-(1->2)-alpha-Man-(1->3)-[alpha-Man-(1->2)-alpha-Man-(1->6)]-alpha-Man-(1->6)]-beta-Man-(1->4)-beta-GlcNAc-(1->4)-beta-GlcNAc}-L-Asn residue
Evidence (PubMed): 10788335, 12145188
Follows, from another pathway: Transfer of N-glycan to the protein (in Asparagine N-linked glycosylation)
Next: step 2

Step 2. Binding of Malectin
A recently discovered protein called malectin is known to recognize the Glc(2)Man(9)GlcNAc(2) glycan (Schallus T et al, 2008). The exact role of this interaction is not clear but malectin is thought to regulate the availability of this substrate to glucosidase II, or to act as a chaperone to stabilize the unfolded protein.
Equation: MLEC [endoplasmic reticulum membrane] + unfolded protein:(Glc)2 (GlcNAc)2 (Man)9 (Asn)1 [endoplasmic reticulum lumen] -> unfolded protein:(Glc)2 (GlcNAc)2 (Man)9 (Asn)1:malectin [endoplasmic reticulum lumen]
Where:
  unfolded protein:(Glc)2 (GlcNAc)2 (Man)9 (Asn)1:malectin = complex of MLEC, unfolded protein:(Glc)2 (GlcNAc)2 (Man)9 (Asn)1
Evidence (PubMed): 18524852
Next: step 3

Step 3. Removal of the second glucose by glucosidase II
A second glucose is removed from the N-linked glycan. The removal of an alpha1,3 glucose moiety is catalyzed by glucosidase II, a complex composed of an alpha subunit (GANAB) with catalytic activity and a beta subunit (GLU2B; PRKCSH), probably with regulatory and recruitment function (Pelletier MF et al, 2000). GANAB can exist in two different isoforms, but both are able to catalyze both of the reactions catalyzed by glucosidase II (Pelletier MF et al, 2000). Defects in PRKCSH are a cause of polycystic liver disease (PCLD).
Equation: unfolded protein:(Glc)2 (GlcNAc)2 (Man)9 (Asn)1:malectin [endoplasmic reticulum lumen] -> MLEC [endoplasmic reticulum membrane] + unfolded protein:(Glc)1 (GlcNAc)2 (Man)9 (Asn)1 [endoplasmic reticulum lumen] + Glc [endoplasmic reticulum lumen]
Catalysed by: glucosidase II [endoplasmic reticulum lumen], glucan 1,3-alpha-glucosidase activity (EC 3.2.1.84)
Where:
  unfolded protein:(Glc)1 (GlcNAc)2 (Man)9 (Asn)1 = complex of unfolded protein, (Glc)1 (GlcNAc)2 (Man)9
  (Glc)1 (GlcNAc)2 (Man)9 = N-{alpha-Glc-(1->3)-alpha-Man-(1->2)-alpha-Man-(1->2)-alpha-Man-(1->3)-[alpha-Man-(1->2)-alpha-Man-(1->3)-[alpha-Man-(1->2)-alpha-Man-(1->6)]-alpha-Man-(1->6)]-beta-Man-(1->4)-beta-GlcNAc-(1->4)-beta-GlcNAc}-L-Asn residue
  glucosidase II = complex of PRKCSH, GANAB
Evidence (PubMed): 10929008
Leads on, in another pathway, to: Binding of calnexin/calreticulin to the unfolded protein (in Calnexin/calreticulin cycle)

Step 4. ENGASE hydrolyses unfolded protein:(GlcNAc)2 (Man(9-5)
Two cytosolic deglycosylating systems can generate free oligosaccharides from glycoproteins; a deglycosylation complex that hydrolyses the whole glycan from an unfolded protein and cytosolic endo-beta-N-acetylglucosaminidase (ENGASE) that catalyses the endohydrolysis of -(Man(GlcNAc)2)Asn- structures in glycoproteins, leaving one N-acetyl-D-glucosamine (GlcNAc) residue attached to the protein (Suzuki et al. 2002). Glycans with a single GlcNAc at their reducing termini need to be further degraded by a cytosolic alpha-mannosidase, MAN2C1.
Equation: Ub-unfolded protein:(GlcNAc)2 (Man)9-5 + H2O -> GlcNAc (Man)9-5 + unfolded protein:GlcNAc
Compartment: cytosol
Catalysed by: ENGASE, mannosyl-glycoprotein endo-beta-N-acetylglucosaminidase activity (EC 3.2.1.96)
Where:
  Ub-unfolded protein:(GlcNAc)2 (Man)9-5 = complex of unfolded protein:(GlcNAc)2 (Man)9-5, ubiquitin
  unfolded protein:(GlcNAc)2 (Man)9-5 = any of unfolded protein:(GlcNAc)2 (Man)9, unfolded protein:(GlcNAc)2 (Man)5, unfolded protein:(GlcNAc)2 (Man)8a, unfolded protein:(GlcNAc)2 (Man)8b, unfolded protein:(GlcNAc)2 (Man)8c
  unfolded protein:(GlcNAc)2 (Man)9 = complex of (GlcNAc)2 (Man)9, unfolded protein
  (GlcNAc)2 (Man)9 = N-{alpha-Man-(1->3)-[alpha-Man-(1->2)-alpha-Man-(1->6)]-alpha-Man-(1->6)-[alpha-Man-(1->6)-[alpha-Man-(1->2)-alpha-Man-(1->2)]-alpha-Man-(1->3)]-beta-Man-(1->4)-beta-GlcnAc-(1->4)-beta-GlcNAc}-L-Asn residue
  unfolded protein:(GlcNAc)2 (Man)5 = complex of (GlcNAc)2 (Man)5, unfolded protein
  (GlcNAc)2 (Man)5 = N-{alpha-Man-(1->3)-[alpha-Man-(1->3)-[alpha-Man-(1->6)]-alpha-Man-(1->6)]-beta-Man-(1->4)-beta-GlcNAc-(1->4)-beta-GlcNac}-L-Asn residue
  unfolded protein:(GlcNAc)2 (Man)8a = complex of (GlcNAc)2 (Man)8a, unfolded protein
  (GlcNAc)2 (Man)8a = N(4)-{alpha-D-Man-(1->2)-alpha-D-Man-(1->3)-[alpha-D-Man-(1->2)-alpha-D-Man-(1->3)-[alpha-D-Man-(1->2)-alpha-D-Man-(1->6)]-alpha-D-Man-(1->6)]-beta-D-Man-(1->4)-beta-D-GlcNAc-(1->4)-beta-D-GlcNAc}-Asn residue
  unfolded protein:(GlcNAc)2 (Man)8b = complex of (GlcNAc)2 (Man)8b, unfolded protein
  (GlcNAc)2 (Man)8b = N(4)-{alpha-D-Manp-(1->2)-alpha-D-Manp-(1->2)-alpha-D-Manp-(1->3)-[alpha-D-Manp-(1->3)-[alpha-D-Manp-(1->2)-alpha-D-Manp-(1->6)]-alpha-D-Manp-(1->6)]-beta-D-Manp-(1->4)-beta-D-GlcpNAc-(1->4)-beta-D-GlcpNAc}-Asn residue
  unfolded protein:(GlcNAc)2 (Man)8c = complex of (GlcNAc)2 (Man)8c, unfolded protein
  (GlcNAc)2 (Man)8c = N(4)-{alpha-D-Man-(1->2)-alpha-D-Man-(1->2)-alpha-D-Man-(1->3)-[alpha-D-Man-(1->6)-[alpha-D-Man-(1->2)-alpha-D-Man-(1->3)]-alpha-D-Man-(1->6)]-beta-D-Man-(1->4)-beta-D-GlcNAc-(1->4)-beta-D-GlcNAc}-Asn residue
  ubiquitin = any of RPS27A(1-76), UBA52(1-76), UBB(1-76), UBB(77-152), UBB(153-228), UBC(1-76), UBC(77-152), UBC(153-228), UBC(229-304), UBC(305-380), UBC(381-456), UBC(457-532), UBC(533-608), UBC(609-684)
  GlcNAc (Man)9-5 = any of GlcNAc (Man)5, GlcNAc (Man)8a, GlcNAc (Man)8b, GlcNAc (Man)8c, GlcNAc (Man)9
  GlcNAc (Man)5 = alpha-D-Man-(1->3)-[alpha-D-Man-(1->3)-[alpha-D-Man-(1->6)]-alpha-D-Man-(1->6)]-beta-D-Man-(1->4)-beta-D-GlcNAc
  GlcNAc (Man)8a = alpha-D-Man-(1->2)-alpha-D-Man-(1->3)-[alpha-D-Man-(1->2)-alpha-D-Man-(1->3)-[alpha-D-Man-(1->2)-alpha-D-Man-(1->6)]-alpha-D-Man-(1->6)]-beta-D-Man-(1->4)-beta-D-GlcNAc
  GlcNAc (Man)8b = alpha-D-Man-(1->2)-alpha-D-Man-(1->2)-alpha-D-Man-(1->3)-[alpha-D-Man-(1->3)-[alpha-D-Man-(1->2)-alpha-D-Man-(1->6)]-alpha-D-Man-(1->6)]-beta-D-Man-(1->4)-beta-D-GlcNAc
  GlcNAc (Man)8c = alpha-D-Man-(1->2)-alpha-D-Man-(1->2)-alpha-D-Man-(1->3)-[alpha-D-Man-(1->6)-[alpha-D-Man-(1->2)-alpha-D-Man-(1->3)]-alpha-D-Man-(1->6)]-beta-D-Man-(1->4)-beta-D-GlcNAc
  GlcNAc (Man)9 = alpha-D-Man-(1->2)-alpha-D-Man-(1->2)-alpha-D-Man-(1->3)-[alpha-D-Man-(1->2)-alpha-D-Man-(1->3)-[alpha-D-Man-(1->2)-alpha-D-Man-(1->6)]-alpha-D-Man-(1->6)]-beta-D-Man-(1->4)-beta-D-GlcNAc
Evidence (PubMed): 12114544
Follows, from another pathway: Ub-unfolded protein:(GlcNAc)2 (Man)9-5 translocates from ERQC to cytosol (in ER Quality Control Compartment (ERQC))

Step 5. Deglycosylation complex hydrolyses N-glycans from unfolded glycoproteins
Peptide-N(4)-(N-acetyl-beta-glucosaminyl)asparagine amidase (NGLY1, aka PNGase) is a cytosolic peptide:N-glycanase which acts on N-glycoproteins generating free, unconjugated N-glycans and deglycosylated peptides in which the N-glycosylated asparagine residues are converted to aspartates. It is involved in the quality control system for misfolded glycoproteins exported to the cytosol that need to be targeted for degradation (Suzuki et al. 2016). NGLY1 is part of a complex that couples retrotranslocation, ubiquitination and deglycosylation. It is probably composed of NGLY1, UBX domain-containing protein 1 (UBXN1 aka SAKS1), E3 ubiquitin-protein ligase (AMFR), transitional endoplasmic reticulum ATPase (VCP), derlin-1 (DERL1), 26S protease regulatory subunit 4 (PSMC1) and UV excision repair protein RAD23 homolog B (RAD23B). NGLY1 interacts with the proteasome components RAD23B and PSMC1, directly with VCP and with DERL1, bringing it close to the endoplasmic reticulum membrane (Katiyar & Lennarz 2004, Song et al. 2005, McNeill et al. 2004, Ye et al. 2004, Katiyar et al. 2005).
Equation: Ub-unfolded protein:(GlcNAc)2 (Man)9-5 + H2O -> (GlcNAc)2 (Man)9-5 + unfolded protein
Compartment: cytosol
Catalysed by: Deglycosylation complex [endoplasmic reticulum membrane], peptide-N4-(N-acetyl-beta-glucosaminyl)asparagine amidase activity (active unit: NGLY1) (EC 3.5.1.52)
Where:
  (GlcNAc)2 (Man)9-5 = any of (GlcNAc)2 (Man)5, (GlcNAc)2 (Man)8a, (GlcNAc)2 (Man)8b, (GlcNAc)2 (Man)8c, (GlcNAc)2 (Man)9
  Deglycosylation complex = complex of AMFR, VCP hexamer, DERL1, PSMC1, RAD23B, NGLY1, UBXN1
  VCP hexamer = complex of 6 VCP
Evidence (PubMed): 26611529, 15358861, 16168377, 16055502, 15362974, 15215856
Follows, from another pathway: Ub-unfolded protein:(GlcNAc)2 (Man)9-5 translocates from ERQC to cytosol (in ER Quality Control Compartment (ERQC))

Participating genes (sub-pathways included) (35): AMFR, CALR, CANX, DERL1, DERL2, EDEM1, EDEM2, EDEM3, ENGASE, GANAB, MAN1B1, MARCHF6, MLEC, MOGS, NGLY1, OS9, PDIA3, PRKCSH, PSMC1, RAD23B, RNF103, RNF139, RNF185, RNF5, RPS27A, SEL1L, SYVN1, TRIM13, UBA52, UBB, UBC, UBXN1, UGGT1, UGGT2, VCP